Cytosolic RNA sensors
Intracellular Nucleic Acid Sensors and Autoimmunity. Argyrios N. Theofilopoulos, et al. J Interferon Cytokine Res. 2011 Dec;31(12):867-886. PMC3234494, F3

Cytosolic RNA sensors. RNA in the cytoplasm is primarily sensed by the helicases RIG-I (RNA with uncapped 5′-triphosphates or short dsRNA) and MDA5 (long dsRNA). Ligand binding induces ATP-dependent conformational changes that allow CARD/CARD homotypic interactions between these helicases and the signaling adaptor IPS-1 localized on either peroxisomes or mitochondria. Engagement of peroxisomal IPS-1 promotes a transient IFN-independent response, whereas at the mitochondrial membrane, the engaged IPS-1 relays a signaling cascade that leads to transcription factor activation and expression of type I IFNs and proinflammatory cytokines. RIG-I signaling also requires the participation of the ER-associated STING and is enhanced by the interaction with ZAPS as well as by TRIM25-mediated K63-linked ubiquitination (U) of CARDs, although unanchored ubiquitin chains also promote RIG-I activation. Another helicase, LGP2, lacks CARDs and appears to facilitate RNA binding to RIG-I and MDA5. In addition, NOD2, a CARD-containing member of the NLR family mostly dedicated to the detection of the peptidoglycan component muramyl dipeptide (MDP) found in both Gram-positive and Gram-negative bacteria, can also recognize ssRNA in the cytosol and promote type I IFN and proinflammatory cytokine production through an IPS-1-mediated pathway.

Text mining of the figure suggests these Homo sapiens genes: NOD2, IRF3, IRF7
